Kinetic measurements of one enzymatic reaction (part 1 of 2)
Clostridium perfringens: triose-phosphate isomerase (EC 5.3.1.1), tpiA (Q8XKU1). Source: Reversibility and two state behaviour in the thermal unfolding of oligomeric TIM barrel proteins (PMID 26206330).
  D-Glyceraldehyde 3-phosphate => Glycerone phosphate; rate law Michaelis-Menten; recombinant; pH 8, 25 °C; concentration(D-Glyceraldehyde 3-phosphate) 0.0001 to 0.003 M, kcat/Km(D-Glyceraldehyde 3-phosphate) 2.24e+08 ± 1e+07 M^-1 s^-1, concentration(unknown compound) 2.7e-10 M, Km(D-Glyceraldehyde 3-phosphate) 0.00072 ± 4e-05 M, kcat 6348 ± 127 s^-1
Deinococcus radiodurans: triose-phosphate isomerase (EC 5.3.1.1), tpiA (Q9RUP5). Source: Reversibility and two state behaviour in the thermal unfolding of oligomeric TIM barrel proteins (PMID 26206330).
  D-Glyceraldehyde 3-phosphate => Glycerone phosphate; rate law Michaelis-Menten; recombinant; pH 8, 25 °C; Km(D-Glyceraldehyde 3-phosphate) 0.00069 ± 3e-05 M, concentration(unknown compound) 2.7e-10 M, kcat 5678 ± 84 s^-1, concentration(D-Glyceraldehyde 3-phosphate) 0.0001 to 0.003 M, kcat/Km(D-Glyceraldehyde 3-phosphate) 2.06e+08 ± 1.8e+07 M^-1 s^-1
Entamoeba histolytica: triose-phosphate isomerase (EC 5.3.1.1).
  D-Glyceraldehyde 3-phosphate => Glycerone phosphate; rate law Michaelis-Menten; recombinant; pH 8, 37 °C; Vmax 0.05607 ± 0.0117 mol s^-1 g^-1, kcat/Km(D-Glyceraldehyde 3-phosphate) 4.2e-06 M^-1 s^-1, Km(D-Glyceraldehyde 3-phosphate) 0.00083 M, concentration(D-Glyceraldehyde 3-phosphate) 0.0003 to 0.006 M, kcat 3476 s^-1
  D-Glyceraldehyde 3-phosphate => Glycerone phosphate; rate law Michaelis-Menten; recombinant; pH 6, 37 °C; Km(D-Glyceraldehyde 3-phosphate) 0.00032 M, Vmax 0.01827 ± 0.0052 mol s^-1 g^-1, kcat/Km(D-Glyceraldehyde 3-phosphate) 3.5e-06 M^-1 s^-1, concentration(D-Glyceraldehyde 3-phosphate) 0.0003 to 0.006 M, kcat 1132 s^-1
  Glycerone phosphate => D-Glyceraldehyde 3-phosphate; rate law Michaelis-Menten; recombinant; pH 8, 37 °C; concentration(Glycerone phosphate) 0.0001 to 0.003 M, Km(Glycerone phosphate) 0.001655 M, Vmax 0.0045 ± 0.0018 mol s^-1 g^-1, kcat/Km(Glycerone phosphate) 1.7e-07 M^-1 s^-1, kcat 279 s^-1
  Glycerone phosphate => D-Glyceraldehyde 3-phosphate; rate law Michaelis-Menten; recombinant; pH 6, 37 °C; concentration(Glycerone phosphate) 0.0001 to 0.003 M, Vmax 0.003317 ± 0.001517 mol s^-1 g^-1, kcat/Km(Glycerone phosphate) 4.6e-07 M^-1 s^-1, Km(Glycerone phosphate) 0.000445 M, kcat 206 s^-1
Entamoeba histolytica: triose-phosphate isomerase (EC 5.3.1.1), TPI (O02611). Source: Glycolysis in Entamoeba histolytica (PMID 15794763).
  D-Glyceraldehyde 3-phosphate => Glycerone phosphate; rate law Michaelis-Menten; recombinant; pH 7, 37 °C; kcat/Km(D-Glyceraldehyde 3-phosphate) 2.4e-06 M^-1 s^-1, Vmax 0.02828 ± 0.01485 mol s^-1 g^-1, Km(D-Glyceraldehyde 3-phosphate) 0.00074 M, concentration(D-Glyceraldehyde 3-phosphate) 0.0003 to 0.006 M, kcat 1753 s^-1
  Glycerone phosphate => D-Glyceraldehyde 3-phosphate; rate law Michaelis-Menten; recombinant; pH 7, 37 °C; kcat 293 s^-1, concentration(Glycerone phosphate) 0.0001 to 0.003 M, Km(Glycerone phosphate) 0.0014 M, kcat/Km(Glycerone phosphate) 2e-07 M^-1 s^-1, Vmax 0.004733 mol s^-1 g^-1
Equus caballus: triose-phosphate isomerase (EC 5.3.1.1). Source: Triosephosphate isomerase from human and horse liver (PMID 1168838).
  D-Glyceraldehyde 3-phosphate => Glycerone phosphate; tissue liver; pH 7.9; concentration(D-Glyceraldehyde 3-phosphate) 0.0147 M, Vmax 0.1323 ± 0.0076 katal g^-1, Km(D-Glyceraldehyde 3-phosphate) 0.00042 ± 6e-05 M
  Glycerone phosphate => D-Glyceraldehyde 3-phosphate; tissue liver; pH 7.9; Km(Glycerone phosphate) 0.00059 ± 1e-05 M, Vmax 0.01255 ± 0.002083 katal g^-1, Keq 14.8 ± 2.5
Escherichia coli: triose-phosphate isomerase (EC 5.3.1.1), tpiA (P0A858). Source: Glucose metabolism in Escherichia coli and the effect of increased amount of aldolase (PMID 8485146).
  D-Glyceraldehyde 3-phosphate => Glycerone phosphate; pH 7.4; Km(Glycerone phosphate) 0.0028 M, Km(D-Glyceraldehyde 3-phosphate) 0.0003 M, concentration(D-Glyceraldehyde 3-phosphate) 0.0001 to 0.000143 M, Vmax 2.056e-09 mol/s, Keq 0.04, Vmax 5.556e-09 mol/s
Gallus gallus: triose-phosphate isomerase (EC 5.3.1.1), TPI1 (P00940). Source: Searching sequence space by definably random mutagenesis: improving the catalytic potency of an enzyme (PMID 1967829).
  Glycerone phosphate => D-Glyceraldehyde 3-phosphate; tissue muscle; rate law Michaelis-Menten; recombinant; pH 7.6, 30 °C; Km(Glycerone phosphate) 0.00065 M, kcat 600 s^-1
  D-Glyceraldehyde 3-phosphate => Glycerone phosphate; tissue muscle; rate law Michaelis-Menten; recombinant; pH 7.6, 30 °C; Km(D-Glyceraldehyde 3-phosphate) 0.00042 M, kcat 8300 s^-1
  Glycerone phosphate => D-Glyceraldehyde 3-phosphate; tissue muscle; Km(Glycerone phosphate) 0.0012 M, kcat 4.1 s^-1
  D-Glyceraldehyde 3-phosphate => Glycerone phosphate; tissue muscle; Km(D-Glyceraldehyde 3-phosphate) 7.8e-05 M, kcat 4.2 s^-1
  Glycerone phosphate => D-Glyceraldehyde 3-phosphate; tissue muscle; Km(Glycerone phosphate) 0.0011 M, kcat 4.7 s^-1
  D-Glyceraldehyde 3-phosphate => Glycerone phosphate; tissue muscle; Km(D-Glyceraldehyde 3-phosphate) 0.00018 M, kcat 14 s^-1
  Glycerone phosphate => D-Glyceraldehyde 3-phosphate; tissue muscle; Km(Glycerone phosphate) 5.3e-05 M, kcat 3.4 s^-1
  D-Glyceraldehyde 3-phosphate => Glycerone phosphate; tissue muscle; Km(D-Glyceraldehyde 3-phosphate) 6.6e-05 M, kcat 68 s^-1
  Glycerone phosphate => D-Glyceraldehyde 3-phosphate; tissue muscle; Km(Glycerone phosphate) 0.0013 M, kcat 9.5 s^-1
  D-Glyceraldehyde 3-phosphate => Glycerone phosphate; tissue muscle; Km(D-Glyceraldehyde 3-phosphate) 0.0001 M, kcat 17 s^-1
  Glycerone phosphate => D-Glyceraldehyde 3-phosphate; tissue muscle; Km(Glycerone phosphate) 0.00093 M, kcat 5.8 s^-1
  D-Glyceraldehyde 3-phosphate => Glycerone phosphate; tissue muscle; kcat 10 s^-1, Km(D-Glyceraldehyde 3-phosphate) 7.9e-05 M
  Glycerone phosphate => D-Glyceraldehyde 3-phosphate; tissue muscle; kcat 8.4 s^-1, Km(Glycerone phosphate) 0.0017 M
  D-Glyceraldehyde 3-phosphate => Glycerone phosphate; tissue muscle; kcat 15 s^-1, Km(D-Glyceraldehyde 3-phosphate) 0.00017 M
  D-Glyceraldehyde 3-phosphate => Glycerone phosphate; tissue muscle; kcat 8.4 s^-1, Km(D-Glyceraldehyde 3-phosphate) 2.9e-05 M
Gallus gallus: triose-phosphate isomerase (EC 5.3.1.1), TPI1 (P00940). Source: Stabilization of a reaction intermediate as a catalytic device: definition of the functional role of the flexible loop in triosephosphate isomerase (PMID 2185832).
  Glycerone phosphate => D-Glyceraldehyde 3-phosphate; tissue muscle; inhibited by Arsenate; Km(Glycerone phosphate) 0.0082 M, kcat 0.0081 s^-1, concentration(Arsenate) 0.006 M, concentration(Enzyme) 4e-05 mg/ml, concentration(Glycerone phosphate) 0.0002 to 0.002 M
  Glycerone phosphate => D-Glyceraldehyde 3-phosphate; tissue muscle; inhibited by Arsenate; concentration(Enzyme) 4e-05 mg/ml, Ki(Arsenate) 0.012 M, concentration(Glycerone phosphate) 0.0002 to 0.002 M, concentration(Arsenate) 0.006 M
  Glycerone phosphate => D-Glyceraldehyde 3-phosphate; tissue muscle; inhibited by Arsenate; concentration(Enzyme) 4e-05 mg/ml, concentration(Arsenate) 0.006 M, concentration(Glycerone phosphate) 0.0002 to 0.002 M, Keq 19
  D-Glyceraldehyde 3-phosphate => Glycerone phosphate; tissue muscle; kcat 0.045 s^-1, concentration(D-Glyceraldehyde 3-phosphate) 0.0002 to 0.001 M, Km(D-Glyceraldehyde 3-phosphate) 0.0023 M, concentration(Enzyme) 1e-06 mg/ml
  D-Glyceraldehyde 3-phosphate => Glycerone phosphate; tissue muscle; inhibited by Phosphoglycolohydroxamate; Ki(Phosphoglycolohydroxamate) 0.0015 M, concentration(Enzyme) 1e-06 mg/ml, concentration(D-Glyceraldehyde 3-phosphate) 0.0002 to 0.001 M
Gallus gallus: triose-phosphate isomerase (EC 5.3.1.1), TPI1 (P00940). Source: Isoforms of chicken triosephosphate isomerase are due to specific oxidation of cysteine126 (PMID 2241163).
  Glycerone phosphate => D-Glyceraldehyde 3-phosphate; tissue breast; pH 7.6, 30 °C; specific enz. activity 0.001667 katal g^-1, concentration(Glycerone phosphate) 0 to 0.005 M, Km(Glycerone phosphate) 0.00106 M
  Glycerone phosphate => D-Glyceraldehyde 3-phosphate; tissue breast; pH 7.6, 30 °C; Km(Glycerone phosphate) 0.00208 M, specific enz. activity 0.001517 katal g^-1, concentration(Glycerone phosphate) 0 to 0.005 M
  Glycerone phosphate => D-Glyceraldehyde 3-phosphate; tissue breast; concentration(Glycerone phosphate) 0.005 M, specific enz. activity 0.00105 katal g^-1
Gallus gallus: triose-phosphate isomerase (EC 5.3.1.1), TPI1 (P00940). Source: Specificity and kinetics of triose phosphate isomerase from chicken muscle (PMID 4643318).
  Glycerone phosphate => D-Glyceraldehyde 3-phosphate; tissue breast muscle; inhibited by Arsenate; rate law Michaelis-Menten; pH 7.27, 30 °C; concentration(Arsenate) 0.006 M, Km(Glycerone phosphate) 0.00097 M, Km(Glycerone phosphate) 0.0015 M, concentration(unknown compound) 4e-05 mg/ml, concentration(Glycerone phosphate) 0.0002 to 0.002 M, kcat 431.7 s^-1
  Glycerone phosphate => D-Glyceraldehyde 3-phosphate; tissue breast muscle; inhibited by Arsenate; rate law Competitive inhibition; pH 7.27, 30 °C; concentration(Arsenate) 0.006 M, Ki(Arsenate) 0.0111 M, concentration(unknown compound) 4e-05 mg/ml, concentration(Glycerone phosphate) 0.0002 to 0.002 M
  D-Glyceraldehyde 3-phosphate => Glycerone phosphate; tissue breast muscle; rate law Michaelis-Menten; pH 7.42, 30 °C; concentration(unknown compound) 1e-06 mg/ml, kcat 4267 s^-1, concentration(D-Glyceraldehyde 3-phosphate) 0.0002 to 0.001 M, Km(D-Glyceraldehyde 3-phosphate) 0.00047 M
  Glycerone phosphate => D-Glyceraldehyde 3-phosphate; tissue breast muscle; inhibited by Arsenate; pH 7.27, 30 °C; concentration(Arsenate) 0.006 M, Keq 20.4, Km(Glycerone phosphate) 0.00097 M, concentration(Glycerone phosphate) 0.0002 to 0.002 M, Km(D-Glyceraldehyde 3-phosphate) 0.00047 M, kcat 4267 s^-1, concentration(unknown compound) 4e-05 mg/ml, kcat 431.7 s^-1
Gallus gallus: triose-phosphate isomerase (EC 5.3.1.1), TPI1 (P00940). Source: pH-dependence of the triose phosphate isomerase reaction (PMID 4643319).
  Glycerone phosphate => D-Glyceraldehyde 3-phosphate; tissue breast muscle; inhibited by Arsenate; pH 5.6, 30 °C; Km(Glycerone phosphate) 0.00105 ± 5e-05 M, concentration(Arsenate) 0.006 M, concentration(Glycerone phosphate) 0.0002 to 0.002 M, kcat 101.7 ± 1.667 s^-1, kcat/Km(Glycerone phosphate) 9.667e+04 ± 1667 M^-1 s^-1, concentration(unknown compound) 4e-05 mg/ml
  Glycerone phosphate => D-Glyceraldehyde 3-phosphate; tissue breast muscle; inhibited by Arsenate; pH 5.91, 30 °C; kcat/Km(Glycerone phosphate) 1.25e+05 ± 1667 M^-1 s^-1, kcat 193.3 ± 8.333 s^-1, concentration(Glycerone phosphate) 0.0002 to 0.002 M, Km(Glycerone phosphate) 0.00154 ± 0.00011 M, concentration(Arsenate) 0.006 M, concentration(unknown compound) 4e-05 mg/ml
  Glycerone phosphate => D-Glyceraldehyde 3-phosphate; tissue breast muscle; inhibited by Arsenate; pH 6.23, 30 °C; kcat 330 ± 10 s^-1, concentration(Arsenate) 0.006 M, kcat/Km(Glycerone phosphate) 1.95e+05 ± 3333 M^-1 s^-1, concentration(Glycerone phosphate) 0.0002 to 0.002 M, concentration(unknown compound) 4e-05 mg/ml, Km(Glycerone phosphate) 0.00166 ± 0.0001 M
  Glycerone phosphate => D-Glyceraldehyde 3-phosphate; tissue breast muscle; inhibited by Arsenate; pH 6.62, 30 °C; concentration(unknown compound) 4e-05 mg/ml, concentration(Arsenate) 0.006 M, kcat/Km(Glycerone phosphate) 2.367e+05 ± 1e+04 M^-1 s^-1, Km(Glycerone phosphate) 0.00159 ± 0.00022 M, concentration(Glycerone phosphate) 0.0002 to 0.002 M, kcat 386.7 ± 30 s^-1
  Glycerone phosphate => D-Glyceraldehyde 3-phosphate; tissue breast muscle; inhibited by Arsenate; pH 6.6, 30 °C; concentration(Arsenate) 0.006 M, kcat/Km(Glycerone phosphate) 2.767e+05 ± 1667 M^-1 s^-1, kcat 416.7 ± 5 s^-1, concentration(unknown compound) 4e-05 mg/ml, Km(Glycerone phosphate) 0.00151 ± 3e-05 M, concentration(Glycerone phosphate) 0.0002 to 0.002 M
  Glycerone phosphate => D-Glyceraldehyde 3-phosphate; tissue breast muscle; inhibited by Arsenate; pH 6.8, 30 °C; concentration(Arsenate) 0.006 M, kcat/Km(Glycerone phosphate) 2.867e+05 ± 6667 M^-1 s^-1, concentration(unknown compound) 4e-05 mg/ml, concentration(Glycerone phosphate) 0.0002 to 0.002 M, kcat 425 ± 16.67 s^-1, Km(Glycerone phosphate) 0.00139 ± 0.00013 M
  Glycerone phosphate => D-Glyceraldehyde 3-phosphate; tissue breast muscle; inhibited by Arsenate; pH 7.51, 30 °C; concentration(Arsenate) 0.006 M, Km(Glycerone phosphate) 0.00157 ± 3e-05 M, kcat/Km(Glycerone phosphate) 3.117e+05 ± 1667 M^-1 s^-1, kcat 486.7 ± 6.667 s^-1, concentration(Glycerone phosphate) 0.0002 to 0.002 M, concentration(unknown compound) 4e-05 mg/ml
  Glycerone phosphate => D-Glyceraldehyde 3-phosphate; tissue breast muscle; inhibited by Arsenate; pH 8.05, 30 °C; concentration(Glycerone phosphate) 0.0002 to 0.002 M, Km(Glycerone phosphate) 0.00152 ± 9e-05 M, concentration(Arsenate) 0.006 M, kcat/Km(Glycerone phosphate) 3e+05 ± 6667 M^-1 s^-1, concentration(unknown compound) 4e-05 mg/ml, kcat 453.3 ± 13.33 s^-1
  Glycerone phosphate => D-Glyceraldehyde 3-phosphate; tissue breast muscle; inhibited by Arsenate; pH 8.57, 30 °C; concentration(unknown compound) 4e-05 mg/ml, concentration(Arsenate) 0.006 M, concentration(Glycerone phosphate) 0.0002 to 0.002 M, Km(Glycerone phosphate) 0.0017 ± 0.00012 M, kcat 445 ± 26.67 s^-1, kcat/Km(Glycerone phosphate) 2.817e+05 ± 8333 M^-1 s^-1
  Glycerone phosphate => D-Glyceraldehyde 3-phosphate; tissue breast muscle; inhibited by Arsenate; pH 8.68, 30 °C; kcat/Km(Glycerone phosphate) 2.15e+05 ± 3333 M^-1 s^-1, concentration(Arsenate) 0.006 M, kcat 445 ± 15 s^-1, concentration(unknown compound) 4e-05 mg/ml, Km(Glycerone phosphate) 0.00207 ± 0.00011 M, concentration(Glycerone phosphate) 0.0002 to 0.002 M
  Glycerone phosphate => D-Glyceraldehyde 3-phosphate; tissue breast muscle; inhibited by Arsenate; pH 9.31, 30 °C; kcat 435 ± 68.33 s^-1, concentration(unknown compound) 4e-05 mg/ml, kcat/Km(Glycerone phosphate) 1.15e+05 ± 3333 M^-1 s^-1, concentration(Glycerone phosphate) 0.0002 to 0.002 M, concentration(Arsenate) 0.006 M, Km(Glycerone phosphate) 0.00342 ± 0.00054 M
  Glycerone phosphate => D-Glyceraldehyde 3-phosphate; tissue breast muscle; inhibited by Arsenate; pH 9.82, 30 °C; concentration(Glycerone phosphate) 0.0002 to 0.002 M, Km(Glycerone phosphate) 0.00625 ± 0.00289 M, concentration(unknown compound) 8.1e-05 mg/ml, kcat/Km(Glycerone phosphate) 4.833e+04 ± 1667 M^-1 s^-1, kcat 325 ± 126.7 s^-1, concentration(Arsenate) 0.006 M
  Glycerone phosphate => D-Glyceraldehyde 3-phosphate; tissue breast muscle; inhibited by Arsenate; pH 9.86, 30 °C; Km(Glycerone phosphate) 0.00764 ± 0.00199 M, kcat/Km(Glycerone phosphate) 5e+04 ± 1667 M^-1 s^-1, concentration(Glycerone phosphate) 0.0002 to 0.002 M, concentration(Arsenate) 0.006 M, kcat 393.3 ± 93.33 s^-1, concentration(unknown compound) 8.1e-05 mg/ml
  D-Glyceraldehyde 3-phosphate => Glycerone phosphate; tissue breast muscle; pH 5.37, 30 °C; kcat/Km(D-Glyceraldehyde 3-phosphate) 1.867e+06 ± 5e+04 M^-1 s^-1, concentration(unknown compound) 1e-06 mg/ml, Km(D-Glyceraldehyde 3-phosphate) 0.00042 ± 3e-05 M, concentration(D-Glyceraldehyde 3-phosphate) 0.0002 to 0.001 M, kcat 783.3 ± 16.67 s^-1
  D-Glyceraldehyde 3-phosphate => Glycerone phosphate; tissue breast muscle; pH 5.77, 30 °C; kcat 3067 ± 233.3 s^-1, kcat/Km(D-Glyceraldehyde 3-phosphate) 4.183e+06 ± 2.167e+05 M^-1 s^-1, Km(D-Glyceraldehyde 3-phosphate) 0.00072 ± 9e-05 M, concentration(D-Glyceraldehyde 3-phosphate) 0.0002 to 0.001 M, concentration(unknown compound) 1e-06 mg/ml
  D-Glyceraldehyde 3-phosphate => Glycerone phosphate; tissue breast muscle; pH 6.08, 30 °C; kcat/Km(D-Glyceraldehyde 3-phosphate) 6.767e+06 ± 6.667e+04 M^-1 s^-1, Km(D-Glyceraldehyde 3-phosphate) 0.00048 ± 1e-05 M, kcat 3267 ± 66.67 s^-1, concentration(D-Glyceraldehyde 3-phosphate) 0.0002 to 0.001 M, concentration(unknown compound) 1e-06 mg/ml
  D-Glyceraldehyde 3-phosphate => Glycerone phosphate; tissue breast muscle; pH 6.53, 30 °C; Km(D-Glyceraldehyde 3-phosphate) 0.00042 ± 3e-05 M, concentration(unknown compound) 1e-06 mg/ml, kcat/Km(D-Glyceraldehyde 3-phosphate) 8.733e+06 ± 1.333e+05 M^-1 s^-1, kcat 3683 ± 133.3 s^-1, concentration(D-Glyceraldehyde 3-phosphate) 0.0002 to 0.001 M
  D-Glyceraldehyde 3-phosphate => Glycerone phosphate; tissue breast muscle; pH 6.62, 30 °C; concentration(unknown compound) 1e-06 mg/ml, kcat/Km(D-Glyceraldehyde 3-phosphate) 9.117e+06 ± 3e+05 M^-1 s^-1, concentration(D-Glyceraldehyde 3-phosphate) 0.0002 to 0.001 M, Km(D-Glyceraldehyde 3-phosphate) 0.00043 ± 4e-05 M, kcat 4000 ± 200 s^-1
  D-Glyceraldehyde 3-phosphate => Glycerone phosphate; tissue breast muscle; pH 7.4, 30 °C; kcat/Km(D-Glyceraldehyde 3-phosphate) 1.102e+07 ± 2.667e+05 M^-1 s^-1, concentration(D-Glyceraldehyde 3-phosphate) 0.0002 to 0.001 M, kcat 4333 ± 100 s^-1, concentration(unknown compound) 1e-06 mg/ml, Km(D-Glyceraldehyde 3-phosphate) 0.00039 ± 2e-05 M
  D-Glyceraldehyde 3-phosphate => Glycerone phosphate; tissue breast muscle; pH 8.07, 30 °C; concentration(unknown compound) 1e-06 mg/ml, kcat 4667 ± 33.33 s^-1, concentration(D-Glyceraldehyde 3-phosphate) 0.0002 to 0.001 M, Km(D-Glyceraldehyde 3-phosphate) 0.00044 ± 1e-05 M, kcat/Km(D-Glyceraldehyde 3-phosphate) 1.06e+07 ± 8.333e+04 M^-1 s^-1
  D-Glyceraldehyde 3-phosphate => Glycerone phosphate; tissue breast muscle; pH 8.63, 30 °C; concentration(D-Glyceraldehyde 3-phosphate) 0.0002 to 0.001 M, kcat/Km(D-Glyceraldehyde 3-phosphate) 9.667e+06 ± 3.333e+04 M^-1 s^-1, Km(D-Glyceraldehyde 3-phosphate) 0.00049 ± 1e-05 M, concentration(unknown compound) 1e-06 mg/ml, kcat 4683 ± 16.67 s^-1
  D-Glyceraldehyde 3-phosphate => Glycerone phosphate; tissue breast muscle; pH 9.11, 30 °C; concentration(D-Glyceraldehyde 3-phosphate) 0.0002 to 0.001 M, kcat 5117 ± 166.7 s^-1, kcat/Km(D-Glyceraldehyde 3-phosphate) 7.567e+06 ± 1.833e+05 M^-1 s^-1, concentration(unknown compound) 1e-06 mg/ml, Km(D-Glyceraldehyde 3-phosphate) 0.00067 ± 4e-05 M
  D-Glyceraldehyde 3-phosphate => Glycerone phosphate; tissue breast muscle; pH 9.34, 30 °C; kcat/Km(D-Glyceraldehyde 3-phosphate) 4.867e+06 ± 1.5e+05 M^-1 s^-1, Km(D-Glyceraldehyde 3-phosphate) 0.0008 ± 9e-05 M, concentration(unknown compound) 1e-06 mg/ml, concentration(D-Glyceraldehyde 3-phosphate) 0.0002 to 0.001 M, kcat 4000 ± 300 s^-1
  D-Glyceraldehyde 3-phosphate => Glycerone phosphate; tissue breast muscle; pH 9.49, 30 °C; concentration(D-Glyceraldehyde 3-phosphate) 0.0002 to 0.001 M, Km(D-Glyceraldehyde 3-phosphate) 0.00142 ± 0.0007 M, concentration(unknown compound) 1e-06 mg/ml, kcat/Km(D-Glyceraldehyde 3-phosphate) 2.55e+06 ± 1e+05 M^-1 s^-1, kcat 4133 ± 1700 s^-1
  D-Glyceraldehyde 3-phosphate => Glycerone phosphate; tissue breast muscle; pH 9.63, 30 °C; concentration(unknown compound) 1e-06 mg/ml, kcat/Km(D-Glyceraldehyde 3-phosphate) 2.483e+06 ± 1e+05 M^-1 s^-1, concentration(D-Glyceraldehyde 3-phosphate) 0.0002 to 0.001 M, kcat 4917 ± 816.7 s^-1, Km(D-Glyceraldehyde 3-phosphate) 0.00184 ± 0.00042 M
  D-Glyceraldehyde 3-phosphate => Glycerone phosphate; tissue breast muscle; pH 9.47, 30 °C; concentration(D-Glyceraldehyde 3-phosphate) 0.0002 to 0.001 M, kcat/Km(D-Glyceraldehyde 3-phosphate) 4.967e+06 ± 1e+05 M^-1 s^-1, kcat 4333 ± 1717 s^-1, concentration(unknown compound) 1e-06 mg/ml, Km(D-Glyceraldehyde 3-phosphate) 0.00086 ± 6e-05 M
Gemmata obscuriglobus: triose-phosphate isomerase (EC 5.3.1.1), A0A0M3KL18. Source: Reversibility and two state behaviour in the thermal unfolding of oligomeric TIM barrel proteins (PMID 26206330).
  D-Glyceraldehyde 3-phosphate => Glycerone phosphate; rate law Michaelis-Menten; recombinant; pH 8, 25 °C; Km(D-Glyceraldehyde 3-phosphate) 0.00034 ± 2e-05 M, concentration(D-Glyceraldehyde 3-phosphate) 0.0001 to 0.003 M, kcat 1306 ± 27 s^-1, kcat/Km(D-Glyceraldehyde 3-phosphate) 9.51e+07 ± 1.4e+06 M^-1 s^-1, concentration(unknown compound) 2.7e-10 M
Helicobacter pylori: triose-phosphate isomerase (EC 5.3.1.1), tpiA (P56076). Source: Kinetic and structural properties of triosephosphate isomerase from Helicobacter pylori (PMID 17957775).
  D-Glyceraldehyde 3-phosphate => Glycerone phosphate; rate law Michaelis-Menten; recombinant; pH 7.5, 25 °C; concentration(unknown compound) 5e-06 mg/ml, kcat/Km(D-Glyceraldehyde 3-phosphate) 4.333e+05 M^-1 s^-1, kcat 1467 s^-1, Km(D-Glyceraldehyde 3-phosphate) 0.00346 ± 0.00023 M
  D-Glyceraldehyde 3-phosphate => Glycerone phosphate; kcat/Km(D-Glyceraldehyde 3-phosphate) 5.833e+05 M^-1 s^-1, kcat 1833 s^-1, concentration(Enzyme) 5e-06 mg/ml, Km(D-Glyceraldehyde 3-phosphate) 0.00327 ± 3e-05 M
  D-Glyceraldehyde 3-phosphate => Glycerone phosphate; kcat/Km(D-Glyceraldehyde 3-phosphate) 6.333e+05 M^-1 s^-1, Km(D-Glyceraldehyde 3-phosphate) 0.00249 ± 0.00017 M, kcat 1567 s^-1, concentration(Enzyme) 5e-06 mg/ml
  D-Glyceraldehyde 3-phosphate => Glycerone phosphate; concentration(Enzyme) 5e-06 mg/ml, kcat/Km(D-Glyceraldehyde 3-phosphate) 5.667e+05 M^-1 s^-1, Km(D-Glyceraldehyde 3-phosphate) 0.00356 ± 0.00015 M, kcat 2000 s^-1
  D-Glyceraldehyde 3-phosphate => Glycerone phosphate; kcat 2333 s^-1, concentration(Enzyme) 5e-06 mg/ml, Km(D-Glyceraldehyde 3-phosphate) 0.00909 ± 0.00031 M, kcat/Km(D-Glyceraldehyde 3-phosphate) 2.5e+05 M^-1 s^-1
Homo sapiens: triose-phosphate isomerase (EC 5.3.1.1).
  D-Glyceraldehyde 3-phosphate => Glycerone phosphate; rate law Michaelis-Menten; recombinant; pH 7.4, 25 °C; Km(D-Glyceraldehyde 3-phosphate) 0.00074 ± 0.0001 M, Vmax 0.118 ± 0.006917 mol s^-1 g^-1
  Glycerone phosphate => D-Glyceraldehyde 3-phosphate; rate law Michaelis-Menten; Vmax 2.273e-05 to 2.988e-05 katal g^-1, Km(Glycerone phosphate) 0.00154 ± 0.00015 M
  D-Glyceraldehyde 3-phosphate => Glycerone phosphate; rate law Michaelis-Menten; 37 °C; Km(D-Glyceraldehyde 3-phosphate) 1.6e-05 ± 8e-06 M, Vmax 3.417e-05 ± 4.167e-06 katal g^-1

Reaction: D-Glyceraldehyde 3-phosphate <-> Glycerone phosphate (SABIO-RK)